SynGO synapse annotation of Itgb1
Organism: Rattus norvegicus
Type: Gene Ontology causal activity model
Rationale: 30/4/2018 Pim Fig.3: "β1 and β3 integrins control GlyR lateral diffusion" Fig.4: "1 and β3 integrins modulate GlyR confinement and dwell time at synapses" Fig.5: "β1 and β3 integrins control gephyrin amount and exchanges at synapses" Literal: "Altogether, our data indicate that the modulation of gephyrin synaptic turnover by β1 and β3 integrins controls the dwell time and the number of GlyRs at synapses.". Experimental description: "Primary cultures of spinal cord neurons were prepared from embryonic Sprague Dawley rats at day 14", Online methods

Annotated activities:
1. activity of Itgb1 [cell-based assay, confocal microscopy, pharmacological assay: PMID 20935643]
   part of: regulation of postsynaptic neurotransmitter receptor diffusion trapping (occurs in glycinergic synapse (part of spinal cord)) [PMID 20935643]

Gene products: Itgb1